Ligand: HLA-DOA
Organism: Homo sapiens
Protein name: HLA class II histocompatibility antigen, DO alpha chain

Receptors in cell-cell communication lists:
- CD4 (T-cell surface glycoprotein CD4): listed by CellChatDB (via LIANA), CellChatDB v2, NicheNet v2, OmniPath ligrecextra; MHC-II signalling; cell-cell contact; KEGG: hsa04514; stimulation